Pathway figure: Wnt1-lmx1a forms a novel autoregulatory loop and controls midbrain dopaminergic differentiation synergistically with the SHH-FoxA2 pathway
Paper: Wnt1-lmx1a forms a novel autoregulatory loop and controls midbrain dopaminergic differentiation synergistically with the SHH-FoxA2 pathway. Sangmi Chung, et al. Cell Stem Cell. ;5(6):646-658. PMC2788512, F7
Automatic matches of the figure's words to Homo sapiens gene names (unchecked): FOXA2, SHH, LMX1B, LMX1A, WNT1, PITX3, OTX2, MSX1

Caption: The emerging genetic network of the Wnt1 signaling pathway reveals the interaction between the Wnt1 and SHH pathways at three major steps of mDA development; i) ventralization and inhibition of alternate fates, ii) promotion of neurogenesis, and iii) DA phenotype specification and survival. Arrow indicates positive regulation and -| indicates negative regulation. Black arrows indicate the regulation previously shown. Green and purple arrows indicate the regulations observed in this study. Overlapping function of Lmx1b is indicated by purple arrows. Dotted lines represent regulations that are not shown to be direct yet. Solid lines represent regulation that has been shown to be direct. Please refer to the Discussion section for details and related references.
